Organism: Lupinus angustifolius (Narrow-leaved blue lupine)

Member: BTB/POZ domain and ankyrin repeat-containing protein NBCL, gene NBCL, UniProt A0A0K0PU92
  Location: Nucleus. Cytoplasm. Cell membrane; Peripheral membrane protein; Cytoplasmic side
  Function: May act as a substrate-specific adapter of an E3 ubiquitin-protein ligase complex (CUL3-RBX1-BTB) which mediates the ubiquitination and subsequent proteasomal degradation of target proteins (By similarity). Transcriptional co-regulator involved in the promotion of leaf and floral meristem fate and determinacy (By similarity). Necessary for the development of stipules at the base of petioles (PubMed:11159123). Required for the abscission of senescent organs, probably by regulating the cell wall disorganization in abscission zones (AZs, e.g. pulvini at the base of leaves) (PubMed:11159123, PubMed:26390061). Promotes slightly root-cap border cells separation from the root tip (PubMed:11159123). Involved in the coordination of the symbiotic nodule developmental program; promotes the formation of root nodules by interacting directly with APP1 to modulate the expression of the nuclear transcription factor Y subunit (NF-YA1), a key nodulin (By similarity). Necessary for the robust maintenance of nodule identity throughout the nodule developmental program (By similarity).
  Evidence for the pathway: by similarity

Pathway: protein ubiquitination (protein modification) in Lupinus angustifolius (Narrow-leaved blue lupine).
